Pathway: purine nucleotide biosynthesis
Organism: Actinobacillus pleuropneumoniae serotype 7 (strain AP76)

Class: Purine metabolism

Regulator: HTH-type transcriptional repressor PurR, gene purR (APP7_0876), UniProt B3H1F6
  Function: Is the main repressor of the genes involved in the de novo synthesis of purine nucleotides, regulating purB, purC, purEK, purF, purHD, purL, purMN and guaBA expression. PurR is allosterically activated to bind its cognate DNA by binding the purine corepressors, hypoxanthine or guanine, thereby effecting transcription repression.
